KIF26B: innate immunity interactions
Curated in InnateDB. Organism: Homo sapiens.

- CREB1 interacts with KIF26B (physical association; KIF26B dna). chromatin immunoprecipitation array, lymphocyte, chronic myeloid leukemia cell line, PMID 18160048
- LYL1 interacts with KIF26B (physical association; KIF26B dna). chromatin immunoprecipitation array, lymphocyte, chronic myeloid leukemia cell line, PMID 18160048